# dihydrolipoamide dehydrogenase-binding protein of pyruvate dehydrogenase complex
KEGG ortholog K13997
Symbol: PDHX

Pathways
- Metabolic pathways (map01100)
- Biosynthesis of secondary metabolites (map01110)
- Microbial metabolism in diverse environments (map01120)

Modules
- Pyruvate oxidation, pyruvate => acetyl-CoA (M00307)

Diseases
- Pyruvate dehydrogenase complex deficiency (H00072)
- Pyruvate dehydrogenase E3-binding protein deficiency (H02003)

Genes in model organisms
- Homo sapiens (human): PDHX
- Mus musculus (house mouse): Pdhx
- Rattus norvegicus (rat): Pdhx
- Danio rerio (zebrafish): pdhx

References
- Harris RA et al. Dihydrolipoamide dehydrogenase-binding protein of the human pyruvate dehydrogenase complex. DNA-derived amino acid sequence, expression, and reconstitution of the pyruvate dehydrogenase complex. J Biol Chem 272:19746-51 (1997) PMID:9242632
